ZNF423 protein (gene ZNF423, UniProt A6QNQ0, BMDBP01725)

Organism: Bos taurus
Type: enzyme
General function: Involved in nucleic acid binding

Associated metabolites:
trans-Aconitic acid; Zinc